# PAQR3
Organism: Homo sapiens
Identifier: Q6TCH7
Protein name: Progestin and adipoQ receptor family member 3

Regulation collected from pathway and interaction resources:
PRKAA1 (5'-AMP-activated protein kinase catalytic subunit alpha-1) acts on PAQR3 [PhosphoSite; PMID 26834238]
PRKAA1+PRKAA2+PRKAB1+PRKAB2+PRKAG1+PRKAG2+PRKAG3 complex activates PAQR3 [SIGNOR; PMID 26834238]
Signalling regulators without a cited paper, each activates PAQR3: CYP11A1 [HPMR, Wang]
Phosphorylation at Thr32 by PRKAG2 [PhosphoSite, SIGNOR; PMID 26834238]; PRKAG1 [PhosphoSite, SIGNOR; PMID 26834238]; PRKAG3 [PhosphoSite, SIGNOR; PMID 26834238]; PRKAA1 [PhosphoSite, SIGNOR; PMID 26834238]; PRKAB1 [PhosphoSite, SIGNOR; PMID 26834238]; PRKAB2 [PhosphoSite, SIGNOR; PMID 26834238]; PRKAA2 [PhosphoSite, SIGNOR; PMID 26834238]

Intercellular roles and location: extracellular, intracellular, plasma membrane transmembrane, receptor, transmembrane